NFIX: pathway-derived functional interactions
Reactome functional interaction network. Organism: Homo sapiens.

NFIX acts on [activation] CRCP, POLR1C, POLR1D, POLR2E, POLR2F, POLR2H, POLR2K, POLR2L, POLR3A, POLR3B, POLR3C, POLR3D, POLR3E, POLR3F, POLR3G, POLR3GL, POLR3H, POLR3K.
NFIX acts on [expression control] ADRA1B.
NFIX is acted on by [expression control] MYC, SUZ12.
NFIX is functionally linked, without direction, to [same reaction] NFIA, NFIB, NFIC, SSB.